liposomal doxorubicin
Danio rerio, Comparative Toxicogenomics Database, MeSH C506643

Liposomal doxorubicin results in decreased expression of mRNA:
- gata5, hand2, has2, myh6, myh7, myl7, nkx2-5 (PMID 24853142)

Effects on cell and tissue processes:
- liposomal doxorubicin results in increased cell death, in Embryonic Structures (PMID 27923599)
- liposomal doxorubicin affects embryo development, in Embryo, Nonmammalian (PMID 24853142)
- liposomal doxorubicin affects embryonic heart tube development, in Embryo, Nonmammalian (PMID 24853142)
- liposomal doxorubicin results in increased pigmentation, in Skin (PMID 27923599)
